MNXR193291: enoyl-[acyl-carrier-protein] reductase (NADPH, Si-specific)

Reaction: a (2E,14S)-14-methylhexadec-2-enoyl-[acp] (MNXM1133795) + H(+) (MNXM1) + NADPH (MNXM738702) = a (14S)-14-methylhexadecanoyl-[acp] (MNXM1133797) + NADP(+) (MNXM5)
Mass and charge balanced.
Compounds:
- a (2E,14S)-14-methylhexadec-2-enoyl-[acp] (MNXM1133795; metacycM:14-Methyl-Hexadec-2-enoyl-ACPs), C31H55N3O9PS*2, charge -1, SMILES [*]N[C@@H](COP(=O)([O-])OCC(C)(C)[C@@H](O)C(=O)NCCC(=O)NCCSC(=O)/C=C/CCCCCCCCCC[C@@H](C)CC)C([*])=O
- H(+) (MNXM1; mnx:PROTON), H, charge 1, SMILES [H+]
- NADPH (MNXM738702; chebi:57783), C21H26N7O17P3, charge -4, SMILES NC(=O)C1=CN([C@@H]2O[C@H](COP(=O)([O-])OP(=O)([O-])OC[C@H]3O[C@@H](N4C=NC5=C4N=CN=C5N)[C@H](OP(=O)([O-])[O-])[C@@H]3O)[C@@H](O)[C@H]2O)C=CC1
- a (14S)-14-methylhexadecanoyl-[acp] (MNXM1133797; metacycM:14-Methylhexadecanoyl-ACPs), C31H57N3O9PS*2, charge -1, SMILES [*]N[C@@H](COP(=O)([O-])OCC(C)(C)[C@@H](O)C(=O)NCCC(=O)NCCSC(=O)CCCCCCCCCCCC[C@@H](C)CC)C([*])=O
- NADP(+) (MNXM5; chebi:58349), C21H25N7O17P3, charge -3, SMILES NC(=O)C1=CC=C[N+]([C@@H]2O[C@H](COP(=O)([O-])OP(=O)([O-])OC[C@H]3O[C@@H](N4C=NC5=C4N=CN=C5N)[C@H](OP(=O)([O-])[O-])[C@@H]3O)[C@@H](O)[C@H]2O)=C1
EC numbers: 1.3.1.10 (enoyl-[acyl-carrier-protein] reductase (NADPH, Si-specific)); 1.3.1.104 (enoyl-[acyl-carrier-protein] reductase)

The same reaction in each source database:
- MetaCyc RXN-21644: a (14S)-14-methylhexadecanoyl-[acp] + NADP+ <= a (2E,14S)-14-methylhexadec-2-enoyl-[acp] + NADPH + H+
